MNXR200729: reaction in the MetaNetX namespace

Reaction: nucleobase [side 1] = nucleobase [side 2]
Mass and charge balanced. Transport between compartments.

The same reaction in each source database:
- MetaCyc TRANS-RXN0-611: a nucleobase [inside] <=> a nucleobase [outside]
